15-Keto-PGF2a (cpd03549) in ModelSEED biochemistry

formula C20H31O5, charge -1, mass 351.0; SMILES CCCCCC(=O)/C=C/[C@@H]1[C@@H](C/C=C\CCCC(=O)[O-])[C@@H](O)C[C@H]1O; InChIKey LOLJEILMPWPILA-AMFHKTBMSA-M

Synonyms: 15-Keto-PGF2alpha; 15-Keto-prostaglandin F2a; 15-Keto-prostaglandin F2alpha; 15-dehydro-prostaglandin F2alpha; 15-oxo-PGF2alpha; 15-oxo-PGF2alpha(1-); 15-oxoprostaglandin F2alpha

KEGG C05960; MetaCyc CPD-22745; ChEBI 133409

Formed in:
- NAD + PGF2a <=> NADH + H+ + 15-Keto-PGF2a (rxn01941, EC 1.1.1.141, 1.1.1.196)
- NADP + PGF2a <=> NADPH + H+ + 15-Keto-PGF2a (rxn55473)
Consumed in:
- NADPH + H+ + 15-Keto-PGF2a => NADP + 13,14-dihydro-15-oxo-PGF2alpha (rxn52990)